Pathway: biotin biosynthesis
Organism: Histophilus somni (strain 129Pt) (Haemophilus somnus)

Class: Cofactor biosynthesis

Sub-pathway: biotin from 7,8-diaminononanoate
Step 2 of 2: Biotin synthase, gene bioB (HS_1010), UniProt Q0I355, EC 2.8.1.6
  (4R,5S)-dethiobiotin + (sulfur carrier)-SH + 2 reduced [2Fe-2S]-[ferredoxin] + 2 S-adenosyl-L-methionine = (sulfur carrier)-H + biotin + 2 5'-deoxyadenosine + 2 L-methionine + 2 oxidized [2Fe-2S]-[ferredoxin] [RHEA:22060]
  Cofactors: [4Fe-4S] cluster, [2Fe-2S] cluster
  Function: Catalyzes the conversion of dethiobiotin (DTB) to biotin by the insertion of a sulfur atom into dethiobiotin via a radical-based mechanism.
  Evidence for the pathway: by sequence model
